CYP7B1 (Cytochrome P450 7B1, O75881), Homo sapiens

Lipid metabolism enzyme curated in SwissLipids (SLP:000001207). Curated reactions: 7.

- O2 + NADPH + 25-hydroxycholesterol + H+ => 7alpha,25-dihydroxycholesterol + NADP+ + H2O [RHEA:24309]
- (25R)-cholest-5-ene-3beta,26-diol + O2 + NADPH + H+ => (25R)-cholest-5-ene-3beta,7alpha,26-triol + NADP+ + H2O [RHEA:19042]
- 3β-hydroxy-5α-androstan-17-one + O2 + reduced [NADPH—hemoprotein reductase] => 3β,7α-dihydroxy-5α-androstan-17-one + H+ + H2O + oxidized [NADPH—hemoprotein reductase] [RHEA:43897]
- 3β-hydroxyandrost-5-en-17-one + O2 + reduced [NADPH—hemoprotein reductase] => 3β,7α-dihydroxyandrost-5-en-17-one + H+ + H2O + oxidized [NADPH—hemoprotein reductase] [RHEA:46193]
- O2 + pregnenolone + reduced [NADPH—hemoprotein reductase] => 7α-hydroxypregnenolone + H+ + H2O + oxidized [NADPH—hemoprotein reductase] [RHEA:46197]
- 5α-androstane-3β,17β-diol + O2 + reduced [NADPH—hemoprotein reductase] => 5α-androstane-3β,6α,17β-triol + H+ + H2O + oxidized [NADPH—hemoprotein reductase] [RHEA:46201]
- androst-5-en-3β,17β-diol + O2 + reduced [NADPH—hemoprotein reductase] => androst-5-en-3β,7α,17β-triol + H+ + H2O + oxidized [NADPH—hemoprotein reductase] [RHEA:46205]